Histamine/HRH4 ligand/receptor (Human)
Organism: Homo sapiens
Type: Gene Ontology causal activity model

Activities in causal order:
1. histamine receptor activity, enabled by HRH4 [PMID 10973974]
   input: GNAI1 [PMID 39333117]
   occurs in: plasma membrane [GO_REF:0000033]
   part of: adenylate cyclase-inhibiting G protein-coupled receptor signaling pathway [PMID 39333117]
   small-molecule activator (+): histaminium (located in extracellular region)
   directly positively regulates (+) step 2 (GNAI1 G protein activity) [PMID 10973974]

2. G protein activity, enabled by GNAI1 [PMID 16204467]
   occurs in: cytoplasmic side of plasma membrane [PMID 17635935]
   part of: adenylate cyclase-inhibiting G protein-coupled receptor signaling pathway [PMID 16204467]
Other statements:
- extracellular region

Gene products: GNAI1, HRH4